Type: chemical
Organism: Homo sapiens

Targets:
[this chemical] down-regulates CHEK1 by chemical inhibition. Other
[this chemical] down-regulates CHEK2 by chemical inhibition. PMID 20068082, Other

Regulator: 3-(carbamoylamino)-5-(3-fluorophenyl)-N-[(3S)-3-piperidinyl]-2-thiophenecarboxamide
Identifier: CHEBI:131156